pancreatic elastase II
EC 3.4.21.71
Class: Hydrolases > Acting on peptide bonds (peptidases) > Serine endopeptidases
Also called: pancreatic elastase 2

Reaction
- Preferential cleavage: Leu!, Met! and Phe!. Hydrolyses elastin

Comment
- A peptidase of family S1 (trypsin family) formed by activation of proelastase II from mammalian pancreas by trypsin. Usually, only one of the pancreatic elastases (see also EC 3.4.21.36) is expressed in a given species; human pancreatic elastase is of type II

Orthologs
- pancreatic elastase II (CELA2, K01346): human CELA2B, CELA2A

History
- EC 3.4.21.71 created 1992

References
- Fletcher TS et al. Primary structure of human pancreatic elastase 2 determined by sequence analysis of the cloned mRNA. Biochemistry 26:7256-61 (1987) PMID:3427074
- Shirasu Y et al. Molecular cloning and expression in Escherichia coli of a cDNA encoding human pancreatic elastase 2. J Biochem (Tokyo) 102:1555-63 (1987) PMID:2834346
